JPH1: innate immunity interactions
Curated in InnateDB. Organism: Homo sapiens.

- JPH1 interacts with ELAVL1 (physical association; JPH1 rna). anti bait coimmunoprecipitation, epithelial cell, cervical cancer cell line, PMID 19322201